Causal activity model. Organism: Danio rerio.

1. activity of atp11a [PMID 40223426]
   is causally upstream of or within stereocilium maintenance [PMID 40223426]

2. activity of atp11a [PMID 40223426]
   is causally upstream of or within neuromast hair cell development [PMID 40223426]

3. activity of atp11a [PMID 40223426]
   is causally upstream of or within photoreceptor cell outer segment organization [PMID 40223426]

Gene products: atp11a

Model: Photoreceptor cell outer segment organization enabled by atp11a Drer